Thiamethoxam
Bos taurus, Comparative Toxicogenomics Database, MeSH D000077922

Thiamethoxam results in decreased phosphorylation of protein:
- CDC25C (PMID 31479719)

Thiamethoxam results in decreased activity of protein:
- CDK1 (PMID 31479719)

Effects on cell and tissue processes:
- Thiamethoxam results in decreased actin cap, in Oocytes (PMID 31479719)
- Thiamethoxam results in increased apoptotic process, in Oocytes (PMID 31479719)
- Thiamethoxam results in decreased chromosome organization, in Oocytes (PMID 31479719)
- Thiamethoxam affects embryo development, in Oocytes (PMID 31479719)
- [Thiamethoxam results in decreased oocyte maturation] which results in decreased germinal vesicle, in Oocytes (PMID 31479719)
- Thiamethoxam results in decreased meiotic cell cycle process involved in oocyte maturation, in Oocytes (PMID 31479719)
- [Thiamethoxam results in decreased meiotic cell cycle process involved in oocyte maturation] which affects meiotic metaphase I, in Oocytes (PMID 31479719)
- Thiamethoxam results in decreased meiotic spindle organization, in Oocytes (PMID 31479719)
- Thiamethoxam results in decreased oocyte maturation, in Oocytes (PMID 31479719)
- Thiamethoxam results in increased reactive oxygen species biosynthetic process, in Oocytes (PMID 31479719)
- Thiamethoxam affects regulation of mitochondrial membrane potential, in Oocytes, Mitochondria (PMID 31479719)
